Reaction class: C1b-C2a:O2b-*:C2b-C2b; C1b-C2b:*-*:C1b+C2c-C1b+C2c
KEGG reaction class RC02338 (atom-type changes at the reaction centre, the different atoms and the matched atoms)

## Substrate-product pairs
- Geranyl diphosphate / (E)-beta-Ocimene
- trans,trans-Farnesyl diphosphate / alpha-Farnesene
- Copalyl diphosphate / (12E)-Labda-8(17),12,14-triene
- 9alpha-Copalyl diphosphate / (12E)-9alpha-Labda-8(17),12,14-triene
- Copal-8-ol diphosphate / cis-Abienol

## Reactions
- trans,trans-Farnesyl diphosphate <=> alpha-Farnesene + Diphosphate (R08696)
- 9alpha-Copalyl diphosphate <=> (12E)-9alpha-Labda-8(17),12,14-triene + Diphosphate (R09899)
- Geranyl diphosphate <=> (E)-beta-Ocimene + Diphosphate (R09962)
- Copal-8-ol diphosphate <=> cis-Abienol + Diphosphate (R10276)
- Copalyl diphosphate <=> (12E)-Labda-8(17),12,14-triene + Diphosphate (R11860)

## Pathways
- Diterpenoid biosynthesis (rn00904)
- Sesquiterpenoid and triterpenoid biosynthesis (rn00909)
- Biosynthesis of secondary metabolites (rn01110)

## Orthologs
- ent-sandaracopimaradiene/labdatriene synthase [EC:4.2.3.29 4.2.3.99] (K14037)
- alpha-farnesene synthase [EC:4.2.3.46] (K14173)
- cis-abienol synthase [EC:4.2.3.140] (K20517)
- copal-8-ol diphosphate hydratase / cis-abienol synthase [EC:4.2.1.133 4.2.3.140] (K20518)
